# NHERF1
Organism: Homo sapiens
Identifier: O14745
Protein name: Na(+)/H(+) exchange regulatory cofactor NHE-RF1

Regulation collected from pathway and interaction resources:
GRK6 (G protein-coupled receptor kinase 6) inhibits NHERF1 [HPRD, HPRD-phos, PhosphoNetworks, PhosphoPoint, PhosphoSite, SIGNOR, iPTMnet, phosphoELM; PMID 15302935, 18088087, 18452278, 18669648, 19413330, 19664995, 20166139, 10446210, 17895247, 30696771]
CDK1 (Cyclin-dependent kinase 1) inhibits NHERF1 [PhosphoSite, REACH, RLIMS-P, SIGNOR, Sparser, iPTMnet; PMID 23775624, 30326259, 11533036, 15701524, 20937695, 22523604, 26862730]
PDGFRB (Platelet-derived growth factor receptor beta) acts on NHERF1 [CA1, Cui2007, DOMINO, ELM, HINT, HPRD, InnateDB, IntAct, LMPID, Lit-BM-17, PhosphoPoint, SPIKE, Wang; PMID 11882663, 16456542, 11046132, 15161943, 24012959, 23397142]
PTH (Parathyroid hormone) activates NHERF1 [REACH, Sparser, Wang; PMID 17975671, 23284683, 33499384, 33639163]
PRKCA (Protein kinase C alpha type) activates NHERF1 [KEGG, PhosphoNetworks, PhosphoSite, iPTMnet, phosphoELM; PMID 12881487, 17613530, 20571032]
PDGFRA (Platelet-derived growth factor receptor alpha) acts on NHERF1 [HPRD, InnateDB, Lit-BM-17, PhosphoPoint; PMID 11046132, 11882663]
AKT1 (RAC-alpha serine/threonine-protein kinase) acts on NHERF1 [PhosphoSite, iPTMnet; PMID 25492869]
RPS6KA1 (Ribosomal protein S6 kinase alpha-1) activates NHERF1 [PhosphoSite, REACH, RLIMS-P, SIGNOR, Sparser; PMID 26862730]
YES1 (Tyrosine-protein kinase Yes) acts on NHERF1 [DOMINO, PhosphoPoint, SPIKE; PMID 10562288]
Signalling regulators without a cited paper, each activates NHERF1: PRKACA, SGK1 [KEGG]
Signalling regulators without a cited paper, each inhibits NHERF1: TBXA2R [Wang]
Phosphorylation at Ser77 by PRKCA [PhosphoSite]
Phosphorylation at Thr156 by RPS6KA1 [PhosphoSite, REACH, RLIMS-P, SIGNOR, Sparser; PMID 26862730]; AKT1 [PhosphoSite]
Phosphorylation at Ser162 by PRKCA [KEA, PhosphoSite, phosphoELM; PMID 12881487]
Phosphorylation at Ser280 by CDK1 [PhosphoSite, REACH, RLIMS-P, SIGNOR, Sparser; PMID 15701524, 20937695, 22523604, 26862730]
Phosphorylation at Ser290 by GRK6 [HPRD, KEA, PhosphoSite, SIGNOR, phosphoELM; PMID 15302935, 18088087, 18452278, 18669648, 19413330, 19664995, 20166139, 10446210]
Phosphorylation at Ser302 by CDK1 [PhosphoSite, REACH, RLIMS-P, Sparser; PMID 11533036, 15701524, 22523604, 26862730]
Phosphorylation at Ser339 by PRKCA [PhosphoNetworks, PhosphoSite]
Phosphorylation at Ser340 by PRKCA [PhosphoNetworks, PhosphoSite]
Binding partners, no direction known: ABCC2 [HINT, HPRD; PMID 12615054, 25163515]; ACE2 [HINT, IntAct; PMID 34189428, 34835087, 888800000366]; AKAP10 [HPRD, LMPID; PMID 14531806, 25348485]; ARHGAP17 [DOMINO, HINT, SPIKE; PMID 11285285, 33961781]; CAPN6 [DOMINO, SPIKE; PMID 11285285]; CLCN3 [DOMINO, ELM, HPRD, LMPID, SPIKE; PMID 12471024, 11967229, 17145710]; GNAQ [HPRD, Wang; PMID 12193606]; KCNJ1 [HPRD, Lit-BM-17; PMID 14604981]; MSN [HINT, HPRD, IntAct, KEGG, Lit-BM-17, SPIKE; PMID 15020681, 9430655, 17145710]; NF2 [BioGRID, HINT, HPRD, InnateDB, Lit-BM-17, SPIKE; PMID 9430655, 15161943, 15467741, 15467753, 26045165]; NHERF1 [DIP, HINT, IntAct, Lit-BM-17; PMID 19446522, 11046132, 11533036, 15070904, 24768637, 32014995, 34189428]; NOS2 [HINT, HPRD, InnateDB; PMID 12080081, 17507652]; P2RY2 [DOMINO, SPIKE; PMID 9671706]; PHLPP2 [HINT, IntAct; PMID 19615732, 21804599, 27880917]; PLCB1 [BioGRID, HPRD; PMID 10980202]; PLCB3 [DOMINO, HINT, SPIKE; PMID 11285285, 33961781]; SLC4A8 [HINT, HPRD; PMID 12403779, 12444018]; ZMYND8 [Cui2007, Wang]

Intercellular roles and location: extracellular, intracellular, plasma membrane
NetPath pathways: Wnt